3-Hydroxyglutaryl-ACP-methyl-ester (cpd22022) in ModelSEED biochemistry

formula C20H34N3O12PR2S, charge 0; SMILES *[NH2+][C@@H](COP(=O)([O-])OCC(C)(C)[C@@H](O)C(=O)NCCC(=O)NCCSC(=O)C[C@H](O)CC(=O)OC)C(*)=O

Synonyms: a (3R)-3-hydroxyglutaryl-[acp] methyl ester; a 3-hydroxyglutaryl-[acp] methyl ester

MetaCyc 3-Hydroxyglutaryl-ACP-methyl-ester

Formed in:
- NADPH + H+ + 3-Ketoglutaryl-ACP-methyl-ester <=> NADP + 3-Hydroxyglutaryl-ACP-methyl-ester (rxn21857, EC 1.1.1.100)
Consumed in:
- 3-Hydroxyglutaryl-ACP-methyl-ester <=> H2O + Enoylglutaryl-ACP-methyl-esters (rxn21858, EC 4.2.1.59)